Pathway: ADP-L-glycero-beta-D-manno-heptose biosynthesis
Organism: Citrobacter koseri (strain ATCC BAA-895 / CDC 4225-83 / SGSC4696)

Class: Nucleotide-sugar biosynthesis

Sub-pathway: ADP-L-glycero-beta-D-manno-heptose from D-glycero-beta-D-manno-heptose 7-phosphate
Step 1 of 4: Bifunctional protein HldE, gene hldE (CKO_04438), UniProt A8APT1, EC 2.7.1.167, 2.7.7.70
  D-glycero-beta-D-manno-heptose 7-phosphate + ATP = D-glycero-beta-D-manno-heptose 1,7-bisphosphate + ADP + H(+) [RHEA:27473]
  D-glycero-beta-D-manno-heptose 1-phosphate + ATP + H(+) = ADP-D-glycero-beta-D-manno-heptose + diphosphate [RHEA:27465]
  Function: Catalyzes the phosphorylation of D-glycero-D-manno-heptose 7-phosphate at the C-1 position to selectively form D-glycero-beta-D-manno-heptose-1,7-bisphosphate.
  Function: Catalyzes the ADP transfer from ATP to D-glycero-beta-D-manno-heptose 1-phosphate, yielding ADP-D-glycero-beta-D-manno-heptose.
  Evidence for the pathway: by sequence model
Step 3 of 4: Bifunctional protein HldE, gene hldE (CKO_04438), UniProt A8APT1, EC 2.7.1.167, 2.7.7.70
  D-glycero-beta-D-manno-heptose 7-phosphate + ATP = D-glycero-beta-D-manno-heptose 1,7-bisphosphate + ADP + H(+) [RHEA:27473]
  D-glycero-beta-D-manno-heptose 1-phosphate + ATP + H(+) = ADP-D-glycero-beta-D-manno-heptose + diphosphate [RHEA:27465]
  Function: Catalyzes the phosphorylation of D-glycero-D-manno-heptose 7-phosphate at the C-1 position to selectively form D-glycero-beta-D-manno-heptose-1,7-bisphosphate.
  Function: Catalyzes the ADP transfer from ATP to D-glycero-beta-D-manno-heptose 1-phosphate, yielding ADP-D-glycero-beta-D-manno-heptose.
  Evidence for the pathway: by sequence model
Step 4 of 4: ADP-L-glycero-D-manno-heptose-6-epimerase, gene hldD (CKO_05078), UniProt A8ARK8, EC 5.1.3.20
  ADP-D-glycero-beta-D-manno-heptose = ADP-L-glycero-beta-D-manno-heptose [RHEA:17577]
  Cofactors: NADP(+)
  Function: Catalyzes the interconversion between ADP-D-glycero-beta-D-manno-heptose and ADP-L-glycero-beta-D-manno-heptose via an epimerization at carbon 6 of the heptose.
  Evidence for the pathway: by sequence model
